Ionomycin (part 2 of 4)
Homo sapiens, Comparative Toxicogenomics Database, MeSH D015759

- Curcumin analog inhibits the reaction [Ionomycin promotes the reaction [Oxygen deficiency results in increased activity of HIF1A protein]] (PMID 20554536)
- Curcumin analog inhibits the reaction [Ionomycin results in increased activity of HIF1A protein] (PMID 20554536)
- Ionomycin promotes the reaction [Oxygen deficiency results in increased activity of HIF1A protein] (PMID 20554536)
- pyrrolidine dithiocarbamic acid inhibits the reaction [[Tetradecanoylphorbol Acetate co-treated with Ionomycin] results in decreased expression of HMGB1 mRNA] (PMID 15477007)
- [Tetradecanoylphorbol Acetate co-treated with Ionomycin] results in decreased expression of HMGB1 mRNA (PMID 15477007)
- bathocuproine sulfonate inhibits the reaction [pyrrolidine dithiocarbamic acid promotes the reaction [[Tetradecanoylphorbol Acetate co-treated with Ionomycin] results in increased expression of HSPA8 mRNA]] (PMID 15477007)
- pyrrolidine dithiocarbamic acid promotes the reaction [[Tetradecanoylphorbol Acetate co-treated with Ionomycin] results in increased expression of HSPA8 mRNA] (PMID 15477007)
- [2,4-diaminotoluene co-treated with Ionomycin co-treated with Tetradecanoylphorbol Acetate] results in increased expression of IFNG mRNA (PMID 29594315)
- [2-anthramine co-treated with Ionomycin co-treated with Tetradecanoylphorbol Acetate] results in decreased expression of IFNG mRNA (PMID 29594315)
- 2-hydroxy-4-(2,2,3,3,3-pentafluoropropoxy)benzoic acid inhibits the reaction [[Tetradecanoylphorbol Acetate co-treated with Ionomycin] results in increased expression of IFNG mRNA] (PMID 17475810)
- [4-nitroaniline co-treated with Ionomycin co-treated with Tetradecanoylphorbol Acetate] results in decreased expression of IFNG mRNA (PMID 29594315)
- [Acetaminophen co-treated with Ionomycin co-treated with Tetradecanoylphorbol Acetate] results in increased expression of IFNG mRNA (PMID 29594315)
- [Aluminum Chloride co-treated with Ionomycin co-treated with Tetradecanoylphorbol Acetate] results in decreased expression of IFNG mRNA (PMID 29594315)
- Amiodarone inhibits the reaction [[Ionomycin co-treated with Tetradecanoylphorbol Acetate] results in increased expression of IFNG protein] (PMID 25073960)
- [Amphotericin B co-treated with Ionomycin co-treated with Tetradecanoylphorbol Acetate] results in decreased expression of IFNG mRNA (PMID 29594315)
- Aspirin inhibits the reaction [[Tetradecanoylphorbol Acetate co-treated with Ionomycin] results in increased secretion of IFNG protein] (PMID 15379866)
- [Azathioprine co-treated with Ionomycin co-treated with Tetradecanoylphorbol Acetate] results in increased expression of IFNG mRNA (PMID 29594315)
- [Benzethonium co-treated with Ionomycin co-treated with Tetradecanoylphorbol Acetate] results in decreased expression of IFNG mRNA (PMID 29594315)
- [Chloroquine co-treated with Ionomycin co-treated with Tetradecanoylphorbol Acetate] results in decreased expression of IFNG mRNA (PMID 29594315)
- [Chlorpromazine co-treated with Ionomycin co-treated with Tetradecanoylphorbol Acetate] results in decreased expression of IFNG mRNA (PMID 29594315)
- [Cisplatin co-treated with Ionomycin co-treated with Tetradecanoylphorbol Acetate] results in decreased expression of IFNG mRNA (PMID 29594315)
- [citral co-treated with Ionomycin co-treated with Tetradecanoylphorbol Acetate] results in decreased expression of IFNG mRNA (PMID 29594315)
- [cobaltous chloride co-treated with Ionomycin co-treated with Tetradecanoylphorbol Acetate] results in decreased expression of IFNG mRNA (PMID 29594315)
- [Colchicine co-treated with Ionomycin co-treated with Tetradecanoylphorbol Acetate] results in increased expression of IFNG mRNA (PMID 29594315)
- [Cyclophosphamide co-treated with Ionomycin co-treated with Tetradecanoylphorbol Acetate] results in increased expression of IFNG mRNA (PMID 29594315)
- [Cyclosporine co-treated with Ionomycin co-treated with Tetradecanoylphorbol Acetate] results in decreased expression of IFNG mRNA (PMID 29594315)
- Cyclosporine inhibits the reaction [[Tetradecanoylphorbol Acetate co-treated with Ionomycin] results in increased expression of IFNG mRNA] (PMID 17475810)
- [Dactinomycin co-treated with Ionomycin co-treated with Tetradecanoylphorbol Acetate] results in decreased expression of IFNG mRNA (PMID 29594315)
- [Dapsone co-treated with Ionomycin co-treated with Tetradecanoylphorbol Acetate] results in decreased expression of IFNG mRNA (PMID 29594315)
- [dibenzo(a,i)pyrene co-treated with Ionomycin co-treated with Tetradecanoylphorbol Acetate] results in decreased expression of IFNG mRNA (PMID 29594315)
- [Dibutyl Phthalate co-treated with Ionomycin co-treated with Tetradecanoylphorbol Acetate] results in decreased expression of IFNG mRNA (PMID 29594315)
- [Dichloroacetic Acid co-treated with Tetradecanoylphorbol Acetate co-treated with Ionomycin] results in increased expression of IFNG mRNA (PMID 26343699)
- [Digoxin co-treated with Ionomycin co-treated with Tetradecanoylphorbol Acetate] results in decreased expression of IFNG mRNA (PMID 29594315)
- [Dimethyl Sulfoxide co-treated with Ionomycin co-treated with Tetradecanoylphorbol Acetate] results in increased expression of IFNG mRNA (PMID 29594315)
- [FR 167653 co-treated with Ionomycin co-treated with Tetradecanoylphorbol Acetate] results in decreased expression of IFNG mRNA (PMID 29594315)
- [Histamine co-treated with Ionomycin co-treated with Tetradecanoylphorbol Acetate] results in increased expression of IFNG mRNA (PMID 29594315)
- [Hydrocortisone co-treated with Ionomycin co-treated with Tetradecanoylphorbol Acetate] results in increased expression of IFNG mRNA (PMID 29594315)
- [Hydrogen Peroxide co-treated with Ionomycin co-treated with Tetradecanoylphorbol Acetate] results in decreased expression of IFNG mRNA (PMID 29594315)
- [Ionomycin co-treated with Tetradecanoylphorbol Acetate] results in increased activity of IFNG promoter (PMID 21569788)
- [Ionomycin co-treated with Tetradecanoylphorbol Acetate] results in increased expression of IFNG protein (PMID 25073960)
- [Ionomycin co-treated with Tetradecanoylphorbol Acetate] results in increased secretion of IFNG protein (PMID 17685462)
- [lead acetate co-treated with Ionomycin co-treated with Tetradecanoylphorbol Acetate] results in decreased expression of IFNG mRNA (PMID 29594315)
- [Lithium Carbonate co-treated with Ionomycin co-treated with Tetradecanoylphorbol Acetate] results in increased expression of IFNG mRNA (PMID 29594315)
- [Mercuric Chloride co-treated with Ionomycin co-treated with Tetradecanoylphorbol Acetate] results in increased expression of IFNG mRNA (PMID 29594315)
- [Methotrexate co-treated with Ionomycin co-treated with Tetradecanoylphorbol Acetate] results in increased expression of IFNG mRNA (PMID 29594315)
- [Minocycline co-treated with Ionomycin co-treated with Tetradecanoylphorbol Acetate] results in decreased expression of IFNG mRNA (PMID 29594315)
- [Mycophenolic Acid co-treated with Ionomycin co-treated with Tetradecanoylphorbol Acetate] results in increased expression of IFNG mRNA (PMID 29594315)
- [Niacinamide co-treated with Ionomycin co-treated with Tetradecanoylphorbol Acetate] results in increased expression of IFNG mRNA (PMID 29594315)
- nickel chloride inhibits the reaction [[Ionomycin co-treated with Tetradecanoylphorbol Acetate] results in increased activity of IFNG promoter] (PMID 21569788)
- [nickel sulfate co-treated with Ionomycin co-treated with Tetradecanoylphorbol Acetate] results in decreased expression of IFNG mRNA (PMID 29594315)
- [Nitrofurazone co-treated with Ionomycin co-treated with Tetradecanoylphorbol Acetate] results in increased expression of IFNG mRNA (PMID 29594315)
- [Pentamidine co-treated with Ionomycin co-treated with Tetradecanoylphorbol Acetate] results in decreased expression of IFNG mRNA (PMID 29594315)
- Resveratrol inhibits the reaction [[Tetradecanoylphorbol Acetate co-treated with Ionomycin] results in increased expression of IFNG protein] (PMID 16154495)
- [Ribavirin co-treated with Ionomycin co-treated with Tetradecanoylphorbol Acetate] results in increased expression of IFNG mRNA (PMID 29594315)
- sodium bichromate inhibits the reaction [[Ionomycin co-treated with Tetradecanoylphorbol Acetate] results in increased secretion of IFNG protein] (PMID 17685462)
- [Sulfasalazine co-treated with Ionomycin co-treated with Tetradecanoylphorbol Acetate] results in decreased expression of IFNG mRNA (PMID 29594315)
- [Tacrolimus co-treated with Ionomycin co-treated with Tetradecanoylphorbol Acetate] results in decreased expression of IFNG mRNA (PMID 29594315)
- [Tetradecanoylphorbol Acetate co-treated with Ionomycin] results in increased expression of IFNG mRNA (PMID 12812920, 17475810)
- [Tetradecanoylphorbol Acetate co-treated with Ionomycin] results in increased expression of IFNG protein (PMID 12812920, 15358692, 16154495)
- [Tetradecanoylphorbol Acetate co-treated with Ionomycin] results in increased secretion of IFNG protein (PMID 15379866)
- [Trichloroacetic Acid co-treated with Tetradecanoylphorbol Acetate co-treated with Ionomycin] results in increased expression of IFNG mRNA (PMID 26343699)
- [Trichloroethylene co-treated with Tetradecanoylphorbol Acetate co-treated with Ionomycin] results in increased expression of IFNG mRNA (PMID 26343699)
- [triethanolamine co-treated with Ionomycin co-treated with Tetradecanoylphorbol Acetate] results in decreased expression of IFNG mRNA (PMID 29594315)
- [Vehicle Emissions co-treated with Ionomycin co-treated with Tetradecanoylphorbol Acetate] results in increased expression of IFNG mRNA (PMID 29594315)
- Zinc deficiency affects the reaction [[Tetradecanoylphorbol Acetate co-treated with Ionomycin] results in increased expression of IFNG mRNA] (PMID 12812920)
- pyrrolidine dithiocarbamic acid inhibits the reaction [[Tetradecanoylphorbol Acetate co-treated with Ionomycin] results in increased expression of IFNGR2 mRNA] (PMID 15477007)
- [Tetradecanoylphorbol Acetate co-treated with Ionomycin] results in increased expression of IFNGR2 mRNA (PMID 15477007)
- 4'-hydroxydiclofenac affects the reaction [[Ionomycin co-treated with Tetradecanoylphorbol Acetate] results in increased secretion of IL10 protein] (PMID 29777833)
- Acetaminophen affects the reaction [[Ionomycin co-treated with Tetradecanoylphorbol Acetate] results in increased secretion of IL10 protein] (PMID 29777833)
- bisphenol A affects the reaction [[Ionomycin co-treated with Tetradecanoylphorbol Acetate] results in increased secretion of IL10 protein] (PMID 29777833)
- catechol inhibits the reaction [[Tetradecanoylphorbol Acetate co-treated with Ionomycin] results in increased expression of IL10 protein] (PMID 17572062)
- Hydrocortisone affects the reaction [[Ionomycin co-treated with Tetradecanoylphorbol Acetate] results in increased secretion of IL10 protein] (PMID 29777833)
- hydroquinone inhibits the reaction [[Tetradecanoylphorbol Acetate co-treated with Ionomycin] results in increased expression of IL10 protein] (PMID 17572062)
- hydroxyhydroquinone inhibits the reaction [[Tetradecanoylphorbol Acetate co-treated with Ionomycin] results in increased expression of IL10 protein] (PMID 17572062)
- [Ionomycin co-treated with Tetradecanoylphorbol Acetate] results in increased secretion of IL10 protein (PMID 17685462, 29777833)
- quinone inhibits the reaction [[Tetradecanoylphorbol Acetate co-treated with Ionomycin] results in increased expression of IL10 protein] (PMID 17572062)
- sodium bichromate inhibits the reaction [[Ionomycin co-treated with Tetradecanoylphorbol Acetate] results in increased secretion of IL10 protein] (PMID 17685462)
- [Tetradecanoylphorbol Acetate co-treated with Ionomycin] results in increased expression of IL10 protein (PMID 17572062)
- [Trinitrobenzenesulfonic Acid results in increased susceptibility to [Ionomycin co-treated with Tetradecanoylphorbol Acetate]] which results in increased expression of IL17A protein (PMID 27783946)
- IL1A protein promotes the reaction [Ionomycin results in increased expression of IL9 mRNA] (PMID 10820229)
- IL1RN protein inhibits the reaction [[Ionomycin co-treated with IL1A protein] results in increased secretion of IL9 protein] (PMID 10820229)
- IL4 protein affects the reaction [[Ionomycin co-treated with IL1A protein] results in increased secretion of IL3 protein] (PMID 10820229)
- IL4 protein affects the reaction [[Ionomycin co-treated with IL1A protein] results in increased secretion of IL6 protein] (PMID 10820229)
- IL4 protein affects the reaction [[Ionomycin co-treated with IL1A protein] results in increased secretion of IL9 protein] (PMID 10820229)
- [Ionomycin co-treated with IL1A protein] results in decreased secretion of IL4 protein (PMID 10820229)
- [Ionomycin co-treated with IL1A protein] results in increased secretion of IL6 protein (PMID 10820229)
- [Ionomycin co-treated with IL1A protein] results in increased secretion of IL9 protein (PMID 10820229)
- [Ionomycin co-treated with IL1A protein] results in increased secretion of TNF protein (PMID 10820229)
- [Ionomycin co-treated with Tetradecanoylphorbol Acetate] results in increased secretion of IL1B protein (PMID 17685462)
- sodium bichromate inhibits the reaction [[Ionomycin co-treated with Tetradecanoylphorbol Acetate] results in increased secretion of IL1B protein] (PMID 17685462)
- [Tetradecanoylphorbol Acetate co-treated with Ionomycin] results in increased expression of IL1B protein (PMID 17572062)
- 1-Butanol inhibits the reaction [[4-O-methyl-12-O-tetradecanoylphorbol 13-acetate co-treated with Ionomycin] results in increased expression of IL2 protein] (PMID 18423386)
- 2-(2-amino-3-methoxyphenyl)-4H-1-benzopyran-4-one inhibits the reaction [norcantharidin inhibits the reaction [[Ionomycin co-treated with Tetradecanoylphorbol Acetate] results in increased secretion of IL2 protein]] (PMID 21075198)
- [2-anthramine co-treated with Ionomycin co-treated with Tetradecanoylphorbol Acetate] results in decreased expression of IL2 mRNA (PMID 29594315)
- 4'-hydroxydiclofenac affects the reaction [[Ionomycin co-treated with Tetradecanoylphorbol Acetate] results in increased secretion of IL2 protein] (PMID 29777833)
- [4-nitroaniline co-treated with Ionomycin co-treated with Tetradecanoylphorbol Acetate] results in decreased expression of IL2 mRNA (PMID 29594315)
- [Acetaminophen co-treated with Ionomycin co-treated with Tetradecanoylphorbol Acetate] results in increased expression of IL2 mRNA (PMID 29594315)
- [Aluminum Chloride co-treated with Ionomycin co-treated with Tetradecanoylphorbol Acetate] results in decreased expression of IL2 mRNA (PMID 29594315)
- Amiodarone inhibits the reaction [[Ionomycin co-treated with Tetradecanoylphorbol Acetate] results in increased expression of IL2 protein] (PMID 25073960)
- [Amphotericin B co-treated with Ionomycin co-treated with Tetradecanoylphorbol Acetate] results in decreased expression of IL2 mRNA (PMID 29594315)
- Aspirin inhibits the reaction [[Tetradecanoylphorbol Acetate co-treated with Ionomycin] results in increased secretion of IL2 protein] (PMID 15379866)
- bathocuproine sulfonate inhibits the reaction [pyrrolidine dithiocarbamic acid inhibits the reaction [[Tetradecanoylphorbol Acetate co-treated with Ionomycin] results in increased expression of IL2 mRNA]] (PMID 15477007)
- [Benzethonium co-treated with Ionomycin co-treated with Tetradecanoylphorbol Acetate] results in decreased expression of IL2 mRNA (PMID 29594315)
- bisphenol A affects the reaction [[Ionomycin co-treated with Tetradecanoylphorbol Acetate] results in increased secretion of IL2 protein] (PMID 29777833)
- [Chloroquine co-treated with Ionomycin co-treated with Tetradecanoylphorbol Acetate] results in decreased expression of IL2 mRNA (PMID 29594315)
- [Chlorpromazine co-treated with Ionomycin co-treated with Tetradecanoylphorbol Acetate] results in decreased expression of IL2 mRNA (PMID 29594315)
- [Cisplatin co-treated with Ionomycin co-treated with Tetradecanoylphorbol Acetate] results in decreased expression of IL2 mRNA (PMID 29594315)
- [citral co-treated with Ionomycin co-treated with Tetradecanoylphorbol Acetate] results in decreased expression of IL2 mRNA (PMID 29594315)
- [cobaltous chloride co-treated with Ionomycin co-treated with Tetradecanoylphorbol Acetate] results in decreased expression of IL2 mRNA (PMID 29594315)
- [Colchicine co-treated with Ionomycin co-treated with Tetradecanoylphorbol Acetate] results in increased expression of IL2 mRNA (PMID 29594315)
- [Cyclosporine co-treated with Ionomycin co-treated with Tetradecanoylphorbol Acetate] results in decreased expression of IL2 mRNA (PMID 29594315)
- [Dactinomycin co-treated with Ionomycin co-treated with Tetradecanoylphorbol Acetate] results in decreased expression of IL2 mRNA (PMID 29594315)
- [Dapsone co-treated with Ionomycin co-treated with Tetradecanoylphorbol Acetate] results in decreased expression of IL2 mRNA (PMID 29594315)
- [Dexamethasone co-treated with Ionomycin co-treated with Tetradecanoylphorbol Acetate] results in decreased expression of IL2 mRNA (PMID 29594315)
- [dibenzo(a,i)pyrene co-treated with Ionomycin co-treated with Tetradecanoylphorbol Acetate] results in decreased expression of IL2 mRNA (PMID 29594315)
- [Dibutyl Phthalate co-treated with Ionomycin co-treated with Tetradecanoylphorbol Acetate] results in decreased expression of IL2 mRNA (PMID 29594315)
- [Dichloroacetic Acid co-treated with Tetradecanoylphorbol Acetate co-treated with Ionomycin] results in increased expression of IL2 mRNA (PMID 26343699)
- [Dichloroacetic Acid co-treated with Tetradecanoylphorbol Acetate co-treated with Ionomycin] results in increased expression of IL2 protein (PMID 26343699)
- Diclofenac affects the reaction [[Ionomycin co-treated with Tetradecanoylphorbol Acetate] results in increased secretion of IL2 protein] (PMID 29777833)
- [diethanolamine co-treated with Ionomycin co-treated with Tetradecanoylphorbol Acetate] results in decreased expression of IL2 mRNA (PMID 29594315)
- [Digoxin co-treated with Ionomycin co-treated with Tetradecanoylphorbol Acetate] results in decreased expression of IL2 mRNA (PMID 29594315)
- [Dimethyl Sulfoxide co-treated with Ionomycin co-treated with Tetradecanoylphorbol Acetate] results in increased expression of IL2 mRNA (PMID 29594315)
- [Formaldehyde co-treated with Ionomycin co-treated with Tetradecanoylphorbol Acetate] results in decreased expression of IL2 mRNA (PMID 29594315)
- [FR 167653 co-treated with Ionomycin co-treated with Tetradecanoylphorbol Acetate] results in decreased expression of IL2 mRNA (PMID 29594315)
- Go 6976 inhibits the reaction [pomalidomide promotes the reaction [[Tetradecanoylphorbol Acetate co-treated with Ionomycin] results in increased expression of IL2 protein]] (PMID 16241859)
- [Histamine co-treated with Ionomycin co-treated with Tetradecanoylphorbol Acetate] results in decreased expression of IL2 mRNA (PMID 29594315)
- Hydrocortisone affects the reaction [[Ionomycin co-treated with Tetradecanoylphorbol Acetate] results in increased secretion of IL2 protein] (PMID 29777833)
- [Hydrocortisone co-treated with Ionomycin co-treated with Tetradecanoylphorbol Acetate] results in decreased expression of IL2 mRNA (PMID 29594315)
- [Hydrogen Peroxide co-treated with Ionomycin co-treated with Tetradecanoylphorbol Acetate] results in decreased expression of IL2 mRNA (PMID 29594315)
- [Ionomycin co-treated with Tetradecanoylphorbol Acetate] results in increased activity of IL2 promoter (PMID 21569788)
- [Ionomycin co-treated with Tetradecanoylphorbol Acetate] results in increased expression of IL2 protein (PMID 12165276, 17615583, 25073960)
- [Ionomycin co-treated with Tetradecanoylphorbol Acetate] results in increased secretion of IL2 protein (PMID 17685462, 21075198, 29777833)
- [Isoniazid co-treated with Ionomycin co-treated with Tetradecanoylphorbol Acetate] results in decreased expression of IL2 mRNA (PMID 29594315)
- [isophorone diisocyanate co-treated with Ionomycin co-treated with Tetradecanoylphorbol Acetate] results in decreased expression of IL2 mRNA (PMID 29594315)
- [lead acetate co-treated with Ionomycin co-treated with Tetradecanoylphorbol Acetate] results in decreased expression of IL2 mRNA (PMID 29594315)
- Lenalidomide promotes the reaction [[Tetradecanoylphorbol Acetate co-treated with Ionomycin] results in increased secretion of IL2 protein] (PMID 16241859)
- [Lithium Carbonate co-treated with Ionomycin co-treated with Tetradecanoylphorbol Acetate] results in decreased expression of IL2 mRNA (PMID 29594315)
- [Methotrexate co-treated with Ionomycin co-treated with Tetradecanoylphorbol Acetate] results in increased expression of IL2 mRNA (PMID 29594315)
- [Minocycline co-treated with Ionomycin co-treated with Tetradecanoylphorbol Acetate] results in decreased expression of IL2 mRNA (PMID 29594315)
- [Mitomycin co-treated with Ionomycin co-treated with Tetradecanoylphorbol Acetate] results in decreased expression of IL2 mRNA (PMID 29594315)
- [Mycophenolic Acid co-treated with Ionomycin co-treated with Tetradecanoylphorbol Acetate] results in increased expression of IL2 mRNA (PMID 29594315)
- [Niacinamide co-treated with Ionomycin co-treated with Tetradecanoylphorbol Acetate] results in increased expression of IL2 mRNA (PMID 29594315)
- nickel chloride inhibits the reaction [[Ionomycin co-treated with Tetradecanoylphorbol Acetate] results in increased activity of IL2 promoter] (PMID 21569788)
- [nickel sulfate co-treated with Ionomycin co-treated with Tetradecanoylphorbol Acetate] results in decreased expression of IL2 mRNA (PMID 29594315)
- [Nitrofurazone co-treated with Ionomycin co-treated with Tetradecanoylphorbol Acetate] results in decreased expression of IL2 mRNA (PMID 29594315)
- norcantharidin inhibits the reaction [[Ionomycin co-treated with Tetradecanoylphorbol Acetate] results in increased secretion of IL2 protein] (PMID 21075198)
- [Pentamidine co-treated with Ionomycin co-treated with Tetradecanoylphorbol Acetate] results in decreased expression of IL2 mRNA (PMID 29594315)
- Peptides inhibits the reaction [[Tetradecanoylphorbol Acetate co-treated with Ionomycin] results in increased expression of IL2 protein] (PMID 34051231)
- PLD2 protein promotes the reaction [[Tetradecanoylphorbol Acetate co-treated with Ionomycin] results in increased expression of IL2 protein] (PMID 18423386)
- pomalidomide promotes the reaction [[Tetradecanoylphorbol Acetate co-treated with Ionomycin] results in increased expression of IL2 mRNA] (PMID 16241859)
- pomalidomide promotes the reaction [[Tetradecanoylphorbol Acetate co-treated with Ionomycin] results in increased expression of IL2 protein] (PMID 16241859)
